Organism: Homo sapiens
Source: HGNC, mainclass

Members (5):
- CES1, CES2, CES3, CES4A, CES5A

Category: Carboxylesterases